MNXR147428: CDP-diacylglycerol:L-serine 3-phosphatidyltransferase

Reaction: CMP (MNXM1103302) + Phosphatidylserine (MNXM1108036) + 2 H(+) (MNXM1) = CDP-diacylglycerol (MNXM1104246) + L-serine (MNXM737787)
Mass and charge balanced.
EC numbers: 2.7.8.8 (CDP-diacylglycerol--serine O-phosphatidyltransferase)

The same reaction in each source database:
- KEGG R01800 (CDP-diacylglycerol:L-serine 3-phosphatidyltransferase): CDP-diacylglycerol + L-Serine <=> CMP + Phosphatidylserine
